MNXR177555: RXN-9725.c

Reaction: (-)-epicatechin + NADP(+) + H2O = IdB 1027 + NADPH
Not balanced or not checked.
Compounds:
- (-)-epicatechin (MNXM1371117; chebi:90), C15H14O6, charge 0, SMILES OC1=CC2=C(C[C@@H](O)[C@@H](C3=CC(O)=C(O)C=C3)O2)C(O)=C1
- NADP(+) (MNXM5; chebi:58349), C21H25N7O17P3, charge -3, SMILES NC(=O)C1=CC=C[N+]([C@@H]2O[C@H](COP(=O)([O-])OP(=O)([O-])OC[C@H]3O[C@@H](N4C=NC5=C4N=CN=C5N)[C@H](OP(=O)([O-])[O-])[C@@H]3O)[C@@H](O)[C@H]2O)=C1
- H2O (WATER; mnx:WATER), H2O, charge 0, SMILES [H]O[H]
- IdB 1027 (MNXM1372543; seedM:cpd03502), C15H9O6, charge -1, SMILES O=C1C=C([O-])C2=CC(=O)C(C3=CC=C(O)C(O)=C3)OC2=C1
- NADPH (MNXM738702; chebi:57783), C21H26N7O17P3, charge -4, SMILES NC(=O)C1=CN([C@@H]2O[C@H](COP(=O)([O-])OP(=O)([O-])OC[C@H]3O[C@@H](N4C=NC5=C4N=CN=C5N)[C@H](OP(=O)([O-])[O-])[C@@H]3O)[C@@H](O)[C@H]2O)C=CC1
EC numbers: 1.17.1.3 (leucoanthocyanidin reductase)

The same reaction in each source database:
- ModelSEED rxn25790 (RXN-9725.c): NADPH + IdB 1027 = H2O + NADP + (-)-Epicatechin
